# argS

Organism: Escherichia coli K-12 MG1655
Source: RegulonDB 14.5
Location: 1960062-1961795, forward strand
Promoter sequences: the transcription start is the capital letter

Genes in order:
1. argS (b1876): arginine—tRNA ligase

Transcription units:
- argS, from promoter argSp (sigma70), start -61 from argS, sequence aaacggcaatacgccacgcgcacgttgctgacgaaaacagccatttgcagtatactcccgCcctaatttctttaactggtg; repressed by ppGpp; ends at a mapped terminator. Strong evidence, PMID 2668891.
